BHBA-induced activation of intracellular signaling and chromatin remodeling in Bdnf promoters in hippocampal neurons
Beta-Hydroxybutyrate Enhances BDNF Expression by Increasing H3K4me3 and Decreasing H2AK119ub in Hippocampal Neurons. Erling Hu, et al. Front Neurosci. 2020;14:591177. PMC7655964, F6

BHBA-induced activation of intracellular signaling and chromatin remodeling in Bdnf promoters in hippocampal neurons. BHBA induces increase of transcriptional mark H3K4me3 as well as decrease of transcriptional mark H2AK119ub occupied in bdnf promoters in hippocampal neurons. Moreover, BHBA-induced changes of H2AK119ub is dependent on the activation of L-type calcium channel and the elevation of intracellular, which subsequently activates Ca2+/CaMKII/p-CREB signaling pathway, and promotes the occupation of p-CREB and CBP in bdnf promoters, thereby enhances BDNF expression. However, BHBA-increased H3K4me3 is dependent on cAMP/PKA activation.
